Photosynthesis (ec00195)

Organism: Escherichia coli K-12 MG1655
Source: ECMDB

Reactions of these enzymes among the pathway's metabolites:
1. Adenosine diphosphate + Phosphate + 4 Hydrogen ion + ADP <=> Water + 3 Hydrogen ion + Adenosine triphosphate; enzyme: ATP synthase subunit alpha (atpA), ATP synthase subunit beta (atpD)

Proteins:
ATP synthase subunit alpha (atpA, b3734, P0ABB0); ATP synthase subunit beta (atpD, b3732, P0ABB4); Ferredoxin--NADP reductase (fpr, b3924, P28861); Flagellum-specific ATP synthase (fliI, b1941, P52612)

Metabolites:
ADP; Adenosine triphosphate; Hydrogen ion; NADP; NADPH; Phosphate; Water